# BUD31
Organism: Homo sapiens
Identifier: P41223
Protein name: Protein BUD31 homolog

Regulation collected from pathway and interaction resources:
Binding partners, no direction known: KRTAP10-7 [HuRI, IntAct; PMID 25416956, 32296183]

Intercellular roles and location: extracellular, intracellular, plasma membrane transmembrane, receptor